protein unc-79
KEGG ortholog K24014
Symbol: UNC79

Functional classification
- KEGG Orthology (KO) > Brite Hierarchies > Protein families: signaling and cellular processes > Ion channels
- Ion channels > Voltage-gated cation channels > Sodium leak channel, non-selective

Genes in model organisms
- Homo sapiens (human): UNC79
- Mus musculus (house mouse): Unc79
- Drosophila melanogaster (fruit fly): unc79
- Caenorhabditis elegans (nematode): unc-79
- Rattus norvegicus (rat): Unc79
- Danio rerio (zebrafish): unc79

Cross-references
- TC: 1.A.1.11.15

References
- Lu B et al. Extracellular calcium controls background current and neuronal excitability via an UNC79-UNC80-NALCN cation channel complex. Neuron 68:488-99 (2010) PMID:21040849
